maleylpyruvate hydrolase
Rhea reaction RHEA:47956

Enzyme classification: EC 3.7.1.23, maleylpyruvate hydrolase
Equation: 3-maleylpyruvate + H2O = maleate + pyruvate + H(+)
Participants:
- 3-maleylpyruvate [3-maleylpyruvate(2−)]: CHEBI:16727; formula C7H4O6, charge -2; SMILES O=C([O-])/C=C\C(=O)CC(=O)C(=O)[O-]
- H2O [water]: CHEBI:15377; formula H2O, charge 0; SMILES O
- maleate [maleate(2−)]: CHEBI:30780; formula C4H2O4, charge -2; SMILES O=C([O-])/C=C\C(=O)[O-]
- pyruvate: CHEBI:15361; formula C3H3O3, charge -1; SMILES CC(=O)C(=O)[O-]
- H(+) [hydron]: CHEBI:15378; formula H, charge 1; SMILES [H+]
Reaction SMILES (left to right): O=C([O-])/C=C\C(=O)CC(=O)C(=O)[O-].[H]O[H]>>O=C([O-])/C=C\C(=O)[O-].CC(=O)C(=O)[O-].[H+]
Status: approved, chemically balanced.
Gene Ontology function: GO:0102054 maleylpyruvate hydrolase activity
Cross-references: MetaCyc RXN-10447; KEGG R11257
Specific form of: a 3-acylpyruvate + H2O = a carboxylate + pyruvate + H(+) (RHEA:19009)

Enzymes curated in Swiss-Prot (1 proteins, 1 organisms):
- Aquipseudomonas alcaligenes (Pseudomonas alcaligenes): hbzF, Maleylpyruvate hydrolase (Q0QFQ3; physiological direction left-to-right; experimental; PMID:23204427, PMID:7400101)

Literature: PMID:23204427, PMID:7400101, PMID:5124802
